Organism: Homo sapiens

Regulation collected from pathway and interaction resources:
1. SRPK2 (SRSF protein kinase 2) activates [this gene product] [HINT, PhosphoNetworks, Wang; PMID 19592491, 32707033, 9472028]
2. CDK12 (Cyclin-dependent kinase 12) acts on [this gene product] [HPRD, PhosphoPoint; PMID 11683387]
3. CLK1 (Dual specificity protein kinase CLK1) activates [this gene product] [SPIKE, Wang; PMID 16713569]
4. DYRK1A (Dual specificity tyrosine-phosphorylation-regulated kinase 1A) inhibits [this gene product] [SIGNOR; PMID 21470964]
5. HDAC6 (Protein deacetylase HDAC6) activates [this gene product] [SIGNOR; PMID 21157427]
6. KAT5 (Histone acetyltransferase KAT5) inhibits [this gene product] [SIGNOR; PMID 21157427]
7. NFIC (Nuclear factor 1 C-type) acts on [this gene product] [SPIKE; PMID 12760745]
8. PRKACA (cAMP-dependent protein kinase catalytic subunit alpha) acts on [this gene product] [PhosphoSite, iPTMnet; PMID 24037441]
9. SRP54 (Signal recognition particle subunit SRP54) activates [this gene product] [SIGNOR; PMID 8816452]
10. Signalling regulators without a cited paper, each activates [this gene product]: CLK2, E2F1, PRKCI, STK17A [Wang]
11. Signalling regulators without a cited paper, each acts on [this gene product]: PRKACB [PhosphoSite]
12. E2F1 (Transcription factor E2F1) induces transcription of [this gene product] [ExTRI, NTNU.Curated, ReMap, DoRothEA confidence D; PMID 18806759, 20639906]
13. E2F4 (Transcription factor E2F4) regulates transcription of [this gene product] [ENCODE-proximal, HTRIdb; PMID 17531812]
14. FOXP3 (Forkhead box protein P3) regulates transcription of [this gene product] [HTRIdb; PMID 20554955]
15. MYC (Myc proto-oncogene protein) induces transcription of [this gene product] [ENCODE-proximal, TFactS; PMID 11085504]
16. [this gene product] ([this gene product]) induces transcription of [this gene product] [IntAct; PMID 23663783]
17. Acetylation at Lys52 by KAT5 [SIGNOR; PMID 21157427]
18. Deacetylation at Lys52 by HDAC6 [SIGNOR; PMID 21157427]
19. Phosphorylation at Ser121 by PRKACB [PhosphoSite]; PRKACA [PhosphoSite]
20. Phosphorylation at Ser128 by PRKACB [PhosphoSite]; PRKACA [PhosphoSite]
21. Phosphorylation at Ser130 by PRKACB [PhosphoSite]; PRKACA [PhosphoSite]
22. Phosphorylation at Ser171 by PRKACB [PhosphoSite]; PRKACA [PhosphoSite]
23. Binding partners, no direction known: ADAP1 [HPRD, SPIKE; PMID 12565890, 16713569]; CCNL1 [HPRD, SPIKE; PMID 11683997, 16713569]; CCNL2 [HPRD, SPIKE; PMID 14684736, 16713569]; CIR1 [HINT, HPRD, Lit-BM-17; PMID 15652350, 3031469]; FUS [HPRD, SPIKE; PMID 9774382, 16713569]; GEMIN2 [HPRD, SPIKE; PMID 9447963, 16713569]; SCAF11 [HPRD, SPIKE; PMID 9447963, 16713569]; SREK1 [HINT, HPRD, Lit-BM-17; PMID 10757789, 11991645, 14559993]; SRSF11 [HPRD, SPIKE; PMID 8816452, 16713569]; U2AF1 [HINT, HPRD, Lit-BM-17, SPIKE; PMID 18559666, 8816452, 8261509, 22365833, 16713569]; UBQLN4 [HPRD, SPIKE; PMID 16713569]; ZEB2 [HPRD, SPIKE; PMID 9447963, 16713569]; ZRANB2 [HPRD, SPIKE; PMID 11448987, 16713569]; ZRSR2 [HPRD, SPIKE; PMID 9237760, 16713569]

Intercellular roles and location: intracellular
SIGNOR pathways: Acute Myeloid Leukemia

Target: SRSF2
Identifier: Q01130
Protein name: Serine/arginine-rich splicing factor 2